Bradykinin system, hyperactivated leads to Fibrinolysis, decreased
Key event relationship 2355, AOP-Wiki
Upstream event: Bradykinin system, hyperactivated
Downstream event: Fibrinolysis, decreased

Taxa (evidence): human (high)
Sex: Male (high), Female (high)

Part of:
- Decreased fibrinolysis and activated bradykinin system leading to hyperinflammation (AOP 392)

Description:
Bradykinin (BK) plays an important role in the kinin-kallikrein system (KKS) as a regulator of blood pressure and can induce vasodilation, increase blood flow, as well as hypotension. BK is also an important part of the inflammatory process after injury, inducing pain stimulation. Activation of the BK system is associated with vasodilation and vascular leakage, allowing for infiltration of proinflammatory cells such as IL6 ((Hofman et al, 2016).
During SARS-CoV-2 infection, increased activity of kallikrein activates the bradykinin system. Bradykinin is known to stimulate tissue plasminogen activator (tPA), a protein that increases fibrinolysis. However, ACE2 downregulation from SARS-COV-2 infection increases Angiotensin 1 and II (ANG 1 and ANGII), which increases Plasminogen activator inhibitor (PAI-1) levels and decreases tPA levels (Mogielnicki et al, 2014). PAI-1 inhibits the protective effects of tPA/uPA in fibrinolysis, decreasing fibrinolysis. Data shows that both Bradykinin, and subsequently tPA levels and PAI-1 levels increase in COVID-19 patients, but PAI-1 increases at a higher rate than tPA, leading to hypofibrinolysis(Zuo et al, 2021).
Bradykinin, as a result of its role as a vasodilator, increases vascular permeability, which increases levels of proinflammatory mediators such as IL6 (Sprague et al, 2009). These proinflammatory mediators have been found to increase PAI-1 levels, which ultimately leads to hypofibrinolysis(Kang et al, 2020. Rega et al, 2020).

Biological plausibility:
The biological plausability of this KER is high, as there is a clear relationship between bradykinin activation and fibrinolysis decrease.
Bradykinin system activation increases bradykinin levels. Normally, increased bradykinin levels will cause increased stimulation of bradykinin receptor 2 (BDKRB2), leading to an increase of tissue plasminogen activator (tPA) and urokinase plasminogen activator (uPA) (Garvin et al, 2020). However, in COVID-19 patients, SARS-COV-2 causes ACE2 downregulation and angiotensin 2(ANG II) increase. ANG II is notable because it increase Plasminogen activator inhibitor-1 (PAI-1) and decreases tPA, discovered in a dose study of rats (Mogielnicki et al, 2014) Interestingly, in COVID-19 patients, there is still an increase in tPA and uPA observed, meaning that while ANG II does decrease tPA levels, because bradykinin activation still occurs at a higher rate than ANGII decreases tPA, that means the net effect is higher tPA levels. In COVID-19 patients, we see higher PAI-1 inhibitor levels compared to tPA/uPA levels, and that increased ratio ultimately leads to hypofibrinolysis in COVID-19 patients (Zuo et al, 2021).
Bradykinin also increase vascular permeability, causing increased levels of proinflammatory cytokines such as TNF-∝, C-reactive protein (CRP), and IL6. These cytokines have been found to increase PAI-1 levels, thus leading to hypofibrinolysis (Kang et al, 2020. Rega et al, 2005.).

Empirical evidence:
The empirical evidence of this KER is moderate, as there is evidence, i.e COVID-19 patients, that bradykinin activation and fibrinolysis decrease occurs. Evidence however more shows these events happening conccurently rather than happening at a later time, where one event leads to the other event.
stressor | species | study type | dose | KE upstream (bradykininactivation) | KE down stream (fibrinolysis decrease) | description | reference
SARS-COV-2 | human | in vivo | Plasma from 118 severe COVID-19 patients and 30 control | | Elevations in both PAI-1 and tPA levels were found with strong correlation (r= 0.52, p<0.0001). PAI-1 levels experience higher elevation compared to tPA, leading to hypofibrinolysis. | Observed plasma from 118 COVID-19 patients and measured PAI-1 and tPA levels. Elevations in both PAI-1 and tPA levels were found with strong correlation (r= 0.52, p<0.0001). PAI-1 levels experience higher elevation compared to tPA, leading to hypofibrinolysis. Molecule -> Molecule: SARS-COV-2 -> PAI-1/tPA | Zuo, Y., Warnock, M., Harbaugh, A. et al. Plasma tissue plasminogen activator and plasminogen activator inhibitor-1 in hospitalized COVID-19 patients. Sci Rep 11, 1580 (2021). https://doi.org/10.1038/s41598-020-80010-z
SARS-COV-2 | human | in vivo | 9 BAL samples of critically ill COVID-19 patients and 40 control | Bradykinin(BK) receptors BDKRB1 and BDKRB2 are highly upregulated in COVID-19 patients vs non-existent in control. BK precursor kininogen and all kallikreins are undetected in controls but expressed in COVID-19 BAL. High downregulation of SERPING1 gene, causing an increase in BK. | | The observation of 9 BAL samples of COVID-19 patients finds upregulation of bradykinin receptors 1 and 2, leading to an increase in bradykinin levels and an increase in tPA/uPA levels Molecule -> Molecule: SARS-COV-2 -> BDKRB1/BDKRB2 -> BK ->tPA/uPA | Garvin, M.R.; Alvarez, C.; Miller, J.I.; Prates, E.T.; Walker, A.M.; Amos, B.K.; Mast, A.E.; Justice, A.; Aronow, B.; Jacobson, D. A mechanistic model and therapeutic interventions for COVID-19 involving a RAS-mediated bradykinin storm. eLife 2020, 9.
Angiotensin (1-9) | Male Wistar rats (180–200 g) | In vivo | Ang-(1–9) in doses of 200 (n = 10),400 (n = 13),800 (n = 12) and 1600 pmol/kg/min (n = 13) | | Increased PAI-1 levels while decreasing tPA levels | Dose of ANG1-9 in rats find increased PAI-1 levels and decreased tPA levels, leading to hypofibrinolysis | Mogielnicki A, Kramkowski K, Hermanowicz JM, Leszczynska A, Przyborowski K, Buczko W. Angiotensin-(1-9) enhances stasis-induced venous thrombosis in the rat because of the impairment of fibrinolysis. J Renin Angiotensin Aldosterone Syst. 2014 Mar;15(1):13-21. doi: 10.1177/1470320313498631. Epub 2013 Jul 24. PMID: 23884911.
SARS-COV-2 | human | | Review article | ACE2 downregulation leads to bradykinin receptor binding, causing activation of bradykinin system | ACE2 downregulation by SARS-COV-2 causes increased ANG1-9 which upregulates PAI-1 inhibitor, leading to hypofibrinolysis | Discusses ACE2 downregulation as a result of SARS-COV-2, leading to increased Ang II and ANG1-9. Angiotensin II upregulates PAI-1 and breaks down tPA. | Bernard I, Limonta D, Mahal LK, Hobman TC. Endothelium Infection and Dysregulation by SARS-CoV-2: Evidence and Caveats in COVID-19. Viruses. 2021; 13(1):29. https://doi.org/10.3390/v13010029
SiL6R | Human endothelial cells | In vivo | 20 ng/mL of IL6 and 50/100 ng/mL of SIL6R | Bradykinin activation induces proinflammatory mediator level increase thru vasodilation | SIL6R and ILl6 treatment together (IL6 trans signaling) causes increase of PAI-1 In COVID-19 patients, blockade of IL6 with tocilizumab caused PAI-1 levels to decrease. | Bradykinin is pre-established as a vasodilator that increases proinflammatory cytokine levels. Patients of all stressors had significantly higher proinflammatory cytokine levels than the controls. Study into endothelial cells finds that proinflammatory cytokine levels increase significantly when treated with IL6 and soluble IL6R (IL6 trans signaling), also increased include PAI-1 levels | Kang S, Tanaka T, Inoue H, Ono C, Hashimoto S, Kioi Y, Matsumoto H, Matsuura H, Matsubara T, Shimizu K, Ogura H, Matsuura Y, Kishimoto T. IL-6 trans-signaling induces plasminogen activator inhibitor-1 from vascular endothelial cells in cytokine release syndrome. Proc Natl Acad Sci U S A. 2020 Sep 8;117(36):22351-22356. doi: 10.1073/pnas.2010229117. Epub 2020 Aug 21. PMID: 32826331; PMCID: PMC7486751.
Adipose tissue | IL6 | In vivo | 100 ng/mL | | IL6 levels, increased when bradykinin activation occurs. n subcutaneous and visceral adipose tissue, IL6 increased PAI-1 levels up to 3.5 fold. Dose dependent response found with lower dose (0.1, 1) that visceral adipose tissue had higher PAI-1 levels than subcutaneous. Higher dose (10,100) had relatively equal PAI-1 levels. | | Rega, G et al. (2005, April 19). Inflammatory cytokines interleukin-6 and oncostatin m induce plasminogen activator inhibitor-1 in human adipose tissue. Circulation. Retrieved January 19, 2022, from https://www.ahajournals.org/doi/full/10.1161/01.CIR.0000161823.55935.BE

Uncertainties and inconsistencies:
While the evidence connecting bradykinin activation and fibrinolysis decrease is evident, a direct relationship where bradykinin activation leads to fibrinolysis decrease is harder to establish. One of the outcomes of bradykinin runs opposite to fibrinolysis decrease, as bradykinin increases tPA levels where hypofibrinolysis decreases tPA levels as a result of PAI-1 increase. Without a stressor that affects PAI-1 levels more drastically than bradykinin affects tPA levels, such as SARS-COV-2, this relationship would not be possible.

Known modulating factors:
SARS-COV-2 is shown to be a modulating factor as Bradykinin activation normally causes increased tPA/uPA, which would cause fibrinolysis, not hypofibrinolysis.

Quantitative understanding:
Understanding quantitative linkage is difficult as the global pandemic caused by SARS-COV-2 is still a major factor in the world, however it is clear that individuals more severely affected by SARS-COV-2 (hospitalizations) result in higher change of fibrinolysis decrease as a result of bradykinin activation. Perturbation of the RAAS system where ANGII levels are greater than ANGI levels cause this relationship. What specifically causes more severe SARS-COV-2 reactions is yet to be understood.

References:
-
Bernard, I.; Limonta, D.; Mahal, L.K.; Hobman, T.C. Endothelium Infection and Dysregulation by SARS-CoV-2: Evidence and Caveats in COVID-19. Viruses 2021, 13, 29. https://doi.org/10.3390/v13010029
-
Kang S, Tanaka T, Inoue H, Ono C, Hashimoto S, Kioi Y, Matsumoto H, Matsuura H, Matsubara T, Shimizu K, Ogura H, Matsuura Y, Kishimoto T. IL-6 trans-signaling induces plasminogen activator inhibitor-1 from vascular endothelial cells in cytokine release syndrome. Proc Natl Acad Sci U S A. 2020 Sep 8;117(36):22351-22356. doi: 10.1073/pnas.2010229117. Epub 2020 Aug 21. PMID: 32826331; PMCID: PMC7486751
-
Garvin, M.R.; Alvarez, C.; Miller, J.I.; Prates, E.T.; Walker, A.M.; Amos, B.K.; Mast, A.E.; Justice, A.; Aronow, B.; Jacobson, D. A mechanistic model and therapeutic interventions for COVID-19 involving a RAS-mediated bradykinin storm. eLife 2020, 9.
-
Hofman, Z., de Maat, S., Hack, C.E. et al. Bradykinin: Inflammatory Product of the Coagulation System. Clinic Rev Allerg Immunol 51, 152–161 (2016). https://doi.org/10.1007/s12016-016-8540-0
-
Mogielnicki A, Kramkowski K, Hermanowicz JM, Leszczynska A, Przyborowski K, Buczko W. Angiotensin-(1-9) enhances stasis-induced venous thrombosis in the rat because of the impairment of fibrinolysis. J Renin Angiotensin Aldosterone Syst. 2014 Mar;15(1):13-21. doi: 10.1177/1470320313498631. Epub 2013 Jul 24. PMID: 23884911
-
Rega, G.C. Kaun, T.W. Weiss, S. Demyanets, G. Zorn, S.P. Kastl, S. Steiner, D. Seidinger, C.W. Kopp, M. Frey, R. Roehle, G. Maurer, K. Huber, and J. Wojta (2005, April 19). Inflammatory cytokines interleukin-6 and oncostatin m induce plasminogen activator inhibitor-1 in human adipose tissue. Circulation. Retrieved January 19, 2022, from https://www.ahajournals.org/doi/full/10.1161/01.CIR.0000161823.55935.BE
-
Silhol, F.; Sarlon, G.; Deharo, J.-C.; Vaïsse, B. Downregulation of ACE2 induces overstimulation of the renin–angiotensin system in COVID-19: Should we block the renin–angiotensin system? Hypertens. Res. 2020, 43, 854–856
-
Sprague AH, Khalil RA. Inflammatory cytokines in vascular dysfunction and vascular disease. Biochem Pharmacol. 2009;78(6):539-552. doi:10.1016/j.bcp.2009.04.029
9. Zuo, Y., Warnock, M., Harbaugh, A. et al. Plasma tissue plasminogen activator and plasminogen activator inhibitor-1 in hospitalized COVID-19 patients. Sci Rep 11, 1580 (2021). https://doi.org/10.1038/s41598-020-80010-z